Reaction: O2 + 1-Hexadecanol <-> H2O2 + 16-Hexadecanal (SABIO-RK)
MetaNetX Reaction: MNXR180069

Arabidopsis thaliana: long-chain-alcohol oxidase (EC 1.1.3.20).
  - O2 + 1-Hexadecanol => H2O2 + 16-Hexadecanal; rate law Michaelis-Menten; recombinant; pH 8.5; concentration(1-Hexadecanol) 0 to 0.001 M, Km(1-Hexadecanol) 0.00068 ± 2e-05 M
Lotus japonicus: long-chain-alcohol oxidase (EC 1.1.3.20).
  - O2 + 1-Hexadecanol => 16-Hexadecanal + H2O2; rate law Michaelis-Menten; recombinant; pH 8.5; Km(1-Hexadecanol) 4.09e-05 ± 8.2e-06 M, concentration(1-Hexadecanol) 0 to 0.001 M
Also curated for: Arabidopsis thaliana EC 1.1.3.20 long-chain-alcohol oxidase (PMID 18396913); Lotus japonicus EC 1.1.3.20 long-chain-alcohol oxidase (PMID 18396913).